Ortholog: Gnt-II system L-idonate transporter
KEGG ortholog K06157
Symbol: idnT

## Functional classification
- KEGG Orthology (KO) > Brite Hierarchies > Protein families: signaling and cellular processes > Transporters
- Transporters > Other transporters > Electrochemical potential-driven transporters

## Genes in model organisms
- Escherichia coli K-12 MG1655: idnT

## Cross-references
- COG: COG2610
- GO: 0015128
- TC: 2.A.8.1.2

## References
- Bausch C et al. Sequence analysis of the GntII (subsidiary) system for gluconate metabolism reveals a novel pathway for L-idonic acid catabolism in Escherichia coli. J Bacteriol 180:3704-10 (1998) PMID:9658018
